Ortholog: carbazole 1,9a-dioxygenase ferredoxin component
KEGG ortholog K15752
Symbol: carAc

Reactions catalysed
- Carbazole + Oxygen + NADH + H+ <=> 2'-Aminobiphenyl-2,3-diol + NAD+ (R05414)
- Carbazole + NADPH + H+ + Oxygen <=> 2'-Aminobiphenyl-2,3-diol + NADP+ (R09512)

Pathways
- Dioxin degradation (map00621)
- Metabolic pathways (map01100)
- Microbial metabolism in diverse environments (map01120)
- Degradation of aromatic compounds (map01220)

Modules
- Carbazole degradation, carbazole => 2-oxopent-4-enoate + anthranilate (M00544)

Functional classification
- Dioxygenases [br01602.html] > Dioxygenases in aromatic ring cleavage

References
- Sato SI et al. Identification and characterization of genes encoding carbazole 1,9a-dioxygenase in Pseudomonas sp. strain CA10. J Bacteriol 179:4850-8 (1997) PMID:9244274
- Gai Z et al. The genes coding for the conversion of carbazole to catechol are flanked by IS6100 elements in Sphingomonas sp. strain XLDN2-5. PLoS One 5:e10018 (2010) doi:10.1371/journal.pone.0010018
